Regulon: NiaR regulon
Organism: Ruminococcus gnavus ATCC 29149
Source: RegPrecise 3
Regulator type: Transcription factor
Regulation mode: repressor
Size: 4 genes in 1 operons
Method: comparative genomics reconstruction; positions are relative to the first gene's start codon
Biological process: NAD biosynthesis
Effector: Niacin
Regulator family: NiaR
Regulator locus tag: RUMGNA_03807
Regulog: NiaR - Clostridia-3

Regulated operons:
Operon nadA-nadB-nadC-niaR
  Site: CACAACTGTCTTGTCACATGTA at -94 (score 6.2)
  nadA (RUMGNA_03804): Quinolinate synthetase (EC 4.1.99.-)
  nadB (RUMGNA_03805): L-aspartate oxidase (EC 1.4.3.16)
  nadC (RUMGNA_03806): Quinolinate phosphoribosyltransferase [decarboxylating] (EC 2.4.2.19)
  niaR (RUMGNA_03807): NAD biosynthesis transcription regulator, HTH_11 family
